# EMC3
Type: protein
Organism: Homo sapiens
Identifier: Q9P0I2
Protein name: ER membrane protein complex subunit 3

Targets:
1. EMC3 is a component of Endoplasmic reticulum membrane complex, EMC8 variant (complex). PMID 32439656
2. EMC3 is a component of Endoplasmic reticulum membrane complex- EMC9 variant (complex). PMID 32439656